ophiobolins biosynthetic gene cluster (FunBGCs FBGC00415)

Organism: Aspergillus calidoustus
Core enzymes: chimeric TS

Genes, in cluster order
- acldOS (ASPCAL05226; CEL04094.1): terpene synthase AcldOS
- oblB (ASPCAL05227; CEL04095.1): cytochrome P450 monooxygenase OblB
- ASPCAL05228 (CEL04096.1): transcription factor ASPCAL05228
- oblD (ASPCAL05229; CEL04097.1): ABC transporter OblD

References: PMID 32725018, doi:10.1039/d0ob01470b